(Z)-11-octadecenoic acid (cpd25615) in ModelSEED biochemistry

formula C18H33O2, charge -1, mass 282.0; SMILES CCCCCC/C=C\CCCCCCCCCC(=O)[O-]; InChIKey UWHZIFQPPBDJPM-FPLPWBNLSA-M

Synonyms: (11Z)-octadec-11-enoate; (11Z)-octadecenoate; (Z)-octadec-11-enoate; (Z)-octadec-13-enoate; cis-11-octadecenoic acid; cis-octadec-11-enoic acid; cis-vaccenate; cis-vaccenic acid

MetaCyc CPD-9247; ChEBI 30827; BiGG ocdcea

Formed in:
- H2O + Cis-vaccenoyl-ACPs <=> H+ + ACP + (Z)-11-octadecenoic acid (rxn25660, EC 3.1.2.14)
- H2O + (Z)-11-octadecenoic acyl-CoA => CoA + H+ + (Z)-11-octadecenoic acid (rxn55819)
Consumed in:
- ATP [inside] + CoA [inside] + H+ [outside] + (Z)-11-octadecenoic acid [outside] <=> PPi [inside] + AMP [inside] + H+ [inside] + (Z)-11-octadecenoic acyl-CoA [inside] (rxn46257)